Cocaine
Danio rerio, Comparative Toxicogenomics Database, MeSH D003042

Cocaine results in increased expression of mRNA:
- dicer1, drosha, mirlet7d-1, mirlet7d-2, oprd1a, oprd1b, oprm1 (PMID 23226419)
- gh1 (PMID 17622340)

Cocaine affects the expression of mRNA:
- bmal1a, mtnr1aa, mtnr1ba, mtnr1bb, mtnr1c, per3 (PMID 17622340)

Cocaine results in decreased expression of mRNA:
- slc6a3 (PMID 17622340)

Interactions in context:
- Melatonin affects the reaction [Cocaine affects the expression of BMAL1A mRNA] (PMID 17622340)
- Melatonin affects the reaction [Cocaine affects the expression of GH1 mRNA] (PMID 17622340)
- Melatonin affects the reaction [Cocaine affects the expression of MTNR1AA mRNA] (PMID 17622340)
- Melatonin affects the reaction [Cocaine affects the expression of PER3 mRNA] (PMID 17622340)
- Melatonin affects the reaction [Cocaine affects the expression of SLC6A3 mRNA] (PMID 17622340)
